Automatic matches of the figure's words to Homo sapiens gene names (unchecked): RAC1, PAK1, LIMK1

Caption: Working model of the pathway to maturation of invadopodia when cancer cells are stimulated by transient tugging forces. The above signaling pathway is proposed to lead to the enhanced invasion observed in fibrosarcoma cells when transient tugging forces are applied through a three-dimensional mechano-invasion assay. Invadopodia elongate and secrete more MMP-2 when the protein expression of integrin beta-3 is downregulated in response to tugging forces. Cofilin is most active when it is not phosphorylated and serves as a kinase substrate of LIMK1, which is activated by PAK1 and subsequently Rac1. Rac1 and LIMK1 have not yet been confirmed to participate in this mechanosensitive pathway.
Paper: The Role of PAK1 in the Maturation of Invadopodia During Transient Mechanical Stimulation. Alexander N. Gasparski, et al. Front Cell Dev Biol. 2019;7:269. PMC6851264, F8
Pathway figure: Working model of the pathway to maturation of invadopodia when cancer cells are stimulated by transient tugging forces
